dihydrofolate synthase / dihydropteroate synthase
KEGG ortholog K24102
Symbol: folCP
EC: 6.3.2.12, 2.5.1.15

Reactions catalysed:
* ATP + Dihydropteroate + L-Glutamate <=> ADP + Orthophosphate + Dihydrofolate (R02237)
* 6-(Hydroxymethyl)-7,8-dihydropterin + 4-Aminobenzoate <=> Dihydropteroate + H2O (R03066)
* 6-Hydroxymethyl-7,8-dihydropterin diphosphate + 4-Aminobenzoate <=> Diphosphate + Dihydropteroate (R03067)

Pathways:
* Folate biosynthesis (map00790)
* Metabolic pathways (map01100)

Functional classification:
* Enzymes > 2. Transferases > 2.5  Transferring alkyl or aryl groups, other than methyl groups > 2.5.1  Transferring alkyl or aryl groups, other than methyl groups (only sub-subclass identified to date) > 2.5.1.15  dihydropteroate synthase
* Enzymes > 6. Ligases > 6.3  Forming carbon-nitrogen bonds > 6.3.2  Acid-D-amino-acid ligases (peptide synthases) > 6.3.2.12  dihydrofolate synthase

Cross-references:
* COG: COG0285 COG0294
* GO: 0008841 0004156

References:
* Levin I et al. An alternative pathway for reduced folate biosynthesis in bacteria and halophilic archaea. Mol Microbiol 54:1307-18 (2004) doi:10.1111/j.1365-2958.2004.04339.x
